MNXR204641: reaction in the MetaNetX namespace

Reaction: Etravarine Dihydroxylated (M4, M5, M6) (MNXM1560606) [side 1] = Etravarine Dihydroxylated (M4, M5, M6) (MNXM1560606) [side 2]
Mass and charge balanced. Transport between compartments.
Compounds:
- Etravarine Dihydroxylated (M4, M5, M6) (MNXM1560606; vmhM:doh_etr), C20H15BrN6O3, charge 0, SMILES N#CC1=CC=C(NC2=NC(N)=C(Br)C(OC3=C(CO)C=C(C#N)C=C3CO)=N2)C=C1

The same reaction in each source database:
- VMH DOH_ETRte: Etravarine Dihydroxylated (M4, M5, M6) [cytosol] => Etravarine Dihydroxylated (M4, M5, M6) [extracellular]
- VMH DOH_ETRtepp: Etravarine Dihydroxylated (M4, M5, M6) [cytosol] => Etravarine Dihydroxylated (M4, M5, M6) [periplasm]
- VMH DOH_ETRtex: Etravarine Dihydroxylated (M4, M5, M6) [extracellular] => Etravarine Dihydroxylated (M4, M5, M6) [periplasm]
